Reaction: Delta9-Tetrahydrocannabinolate <=> Dronabinol + CO2
KEGG reaction R12102

## Equation
Delta9-Tetrahydrocannabinolate <=> Dronabinol + CO2

## Compounds
* CO2 (C00011, CO2)
* Dronabinol (C06972, C21H30O2)
* Delta9-Tetrahydrocannabinolate (C21903, C22H30O4)

## Substrate-product pairs
* Dronabinol / Delta9-Tetrahydrocannabinolate (RC00569)

## Pathways
* Biosynthesis of various plant secondary metabolites (map00999)
* Metabolic pathways (map01100)
* Biosynthesis of secondary metabolites (map01110)

## Modules
* Cannabidiol biosynthesis, malonyl-CoA => cannabidiol/dronabinol (M00894)

## Comment
* non-enzymatic
